Pathway figure: Engineering Climate-Change-Resilient Crops: New Tools and Approaches
Paper: Engineering Climate-Change-Resilient Crops: New Tools and Approaches. Fahimeh Shahinnia, et al. Int J Mol Sci. 2021 Aug;22(15):7877. PMC8346029, F1

Caption: Schematic representation of the AET pathways associated with alternative electron carriers expressed in plants. Inactivation of the photosynthetic machinery caused by environmental constraints such as drought results in an overproduction of reactive oxygen species (ROS) and a decline of ferredoxin (Fd), the final acceptor of the photosynthetic electron transport chain, which in turn negatively affects the reduction of thioredoxin (Trx) by Fd-Trx reductase (FTR). This system participates in the redox modulation of components of the Calvin–Benson cycle, starch biosynthesis, the oxidative pentose phosphate pathway (OPPP), and other metabolic routes. Flavodoxin (Fld) compensates for the loss of stress-sensitive Fd and maintains electron flow to productive routes of the chloroplast, resulting in improved metabolic activity and plant development. In contrast to Fld, flavodi-iron (Flv) proteins act as electron sinks by capturing the excess of electrons and transferring them to oxygen to produce water without the formation of ROS. Cytochrome c6 (cyt c6) participates in the intersystem electron shuttle. Improved electron flow through photosynthesis and other redox pathways enables plants to maintain the energy balance via a higher provision of redox equivalents and to improve their overall metabolic response, allowing them to survive multiple stress conditions that exert oxidative damage. cyt b6f: cytochrome b6f; FNR: Fd-NADP+ reductase; OEC: oxygen-evolving complex; PC: plastocyanin; PQ: plastoquinone; PS: photosystem.
